Text mining of the figure suggests these Homo sapiens genes: SIRT1, MT-ND1, MT-ND6, TFAM

Caption: Schematic representation of the mechanism of Sirt1 associated Adriamycin-resistance in DLBCL cells. Mechanistic diagram of the Sirt1--PGC1-α mitochondrial pathway that mediates the chemical resistance of DLBCL cells and blocks the mitochondrial energy metabolism pathway in overcoming Sirt1-mediated drug-resistance.
Paper: Sirt1 gene confers Adriamycin resistance in DLBCL via activating the PCG-1α mitochondrial metabolic pathway. Zhen Zhou, et al. Aging (Albany NY). 2020 Jun 30;12(12):11364-11385. PMC7343448, F10
Pathway figure: Mechanism of Sirt1 associated Adriamycin-resistance in DLBCL cells
